# Aminoacyl-tRNA biosynthesis
KEGG reference pathway map00970
Class: Genetic Information Processing > Translation

[Reactions]
* L-Tyrosine => L-Tyrosyl-tRNA(Tyr). Reaction R02918: ATP + L-Tyrosine + tRNA(Tyr) <=> AMP + Diphosphate + L-Tyrosyl-tRNA(Tyr) [EC 6.1.1.1]. Catalysed by tyrosyl-tRNA synthetase (YARS, tyrS, K01866). Genes: human YARS2, YARS1; budding yeast TYS1, MSY1; Arabidopsis AT1G28350, AT2G33840, EMB2768; E. coli tyrS.
* L-Alanine => L-Alanyl-tRNA. Reaction R03038: ATP + L-Alanine + tRNA(Ala) <=> AMP + Diphosphate + L-Alanyl-tRNA [EC 6.1.1.7]. Catalysed by alanyl-tRNA synthetase (AARS, alaS, K01872). Genes: human AARS1, AARS2; budding yeast ALA1; Arabidopsis ALATS, EMB1030; E. coli alaS.
* L-Arginine => L-Arginyl-tRNA(Arg). Reaction R03646: ATP + L-Arginine + tRNA(Arg) <=> AMP + Diphosphate + L-Arginyl-tRNA(Arg) [EC 6.1.1.19]. Catalysed by arginyl-tRNA synthetase (RARS, argS, K01887). Genes: human RARS2, RARS1; budding yeast RRS1, MSR1; Arabidopsis AT1G66530, emb1027; E. coli argS.
* L-Aspartate => L-Aspartyl-tRNA(Asn). Reaction R03647: ATP + L-Aspartate + tRNA(Asn) <=> AMP + Diphosphate + L-Aspartyl-tRNA(Asn) [EC 6.1.1.23]. Catalysed by nondiscriminating aspartyl-tRNA synthetase (aspC, aspS, K09759).
* L-Asparagine => L-Asparaginyl-tRNA(Asn). Reaction R03648: ATP + L-Asparagine + tRNA(Asn) <=> AMP + Diphosphate + L-Asparaginyl-tRNA(Asn) [EC 6.1.1.22]. Catalysed by asparaginyl-tRNA synthetase (NARS, asnS, K01893). Genes: human NARS1, NARS2; budding yeast SLM5, DED81; Arabidopsis SYNC3, NS2, NS1, SYNC1; E. coli asnS.
* L-Asparaginyl-tRNA(Asn) => L-Aspartyl-tRNA(Asn). Reaction R04212: L-Asparaginyl-tRNA(Asn) + L-Glutamate + Orthophosphate + ADP <=> L-Aspartyl-tRNA(Asn) + L-Glutamine + ATP + H2O [EC 6.3.5.6]. Catalysed by aspartyl-tRNA(Asn)/glutamyl-tRNA(Gln) amidotransferase subunit A (gatA, QRSL1, K02433); aspartyl-tRNA(Asn)/glutamyl-tRNA(Gln) amidotransferase subunit B (gatB, PET112, K02434); aspartyl-tRNA(Asn)/glutamyl-tRNA(Gln) amidotransferase subunit C (gatC, GATC, K02435). Genes: human QRSL1, GATB, GATC; budding yeast HER2, PET112; Arabidopsis AT3G25660, GATB, AT4G32915.
* L-Cysteine => L-Cysteinyl-tRNA(Cys). Reaction R03650: ATP + L-Cysteine + tRNA(Cys) <=> AMP + Diphosphate + L-Cysteinyl-tRNA(Cys) [EC 6.1.1.16]. Catalysed by cysteinyl-tRNA synthetase (CARS, cysS, K01883); cysteinyl-tRNA synthetase, unknown class (cysS1, K01884). Genes: human CARS2, CARS1; budding yeast CRS1; Arabidopsis SYCO_ARATH, AT3G56300, AT5G38830; E. coli cysS.
* L-Glutamate => L-Glutamyl-tRNA(Gln). Reaction R03651: ATP + L-Glutamate + tRNA(Gln) <=> AMP + Diphosphate + L-Glutamyl-tRNA(Gln) [EC 6.1.1.24]. Catalysed by nondiscriminating glutamyl-tRNA synthetase (gltX, K09698).
* L-Glutamine => Glutaminyl-tRNA. Reaction R03652: ATP + L-Glutamine + tRNA(Gln) <=> AMP + Diphosphate + Glutaminyl-tRNA [EC 6.1.1.18]. Catalysed by glutaminyl-tRNA synthetase (QARS, glnS, K01886). Genes: human QARS1; budding yeast GLN4; Arabidopsis OVA9, AT5G19720; E. coli glnS.
* Glutaminyl-tRNA => L-Glutamyl-tRNA(Gln). Reaction R03905: Glutaminyl-tRNA + L-Glutamate + Orthophosphate + ADP <=> L-Glutamyl-tRNA(Gln) + L-Glutamine + ATP + H2O [EC 6.3.5.7]. Catalysed by aspartyl-tRNA(Asn)/glutamyl-tRNA(Gln) amidotransferase subunit A (gatA, QRSL1, K02433); aspartyl-tRNA(Asn)/glutamyl-tRNA(Gln) amidotransferase subunit B (gatB, PET112, K02434); aspartyl-tRNA(Asn)/glutamyl-tRNA(Gln) amidotransferase subunit C (gatC, GATC, K02435); glutamyl-tRNA(Gln) amidotransferase subunit E (gatE, K03330); glutamyl-tRNA(Gln) amidotransferase subunit F (GTF1, K03865); glutamyl-tRNA(Gln) amidotransferase subunit D (gatD, K09482). Genes: human QRSL1, GATB, GATC; budding yeast HER2, PET112, GTF1; Arabidopsis AT3G25660, GATB, AT4G32915.
* Glycine => Glycyl-tRNA(Gly). Reaction R03654: ATP + Glycine + tRNA(Gly) <=> AMP + Diphosphate + Glycyl-tRNA(Gly) [EC 6.1.1.14]. Catalysed by glycyl-tRNA synthetase alpha chain (glyQ, K01878); glycyl-tRNA synthetase beta chain (glyS, K01879); glycyl-tRNA synthetase (GARS, glyS1, K01880); glycyl-tRNA synthetase (glyQS, K14164). Genes: human GARS1; budding yeast GRS1, GRS2; Arabidopsis AT1G29870, AT1G29880, AT3G44740, EDD1; E. coli glyQ, glyS.
* L-Histidine => L-Histidyl-tRNA(His). Reaction R03655: ATP + L-Histidine + tRNA(His) <=> AMP + Diphosphate + L-Histidyl-tRNA(His) [EC 6.1.1.21]. Catalysed by histidyl-tRNA synthetase (HARS, hisS, K01892). Genes: human HARS2, HARS1; budding yeast HTS1; Arabidopsis AT3G02760, HRS1, AT5G03406; E. coli hisS.
* L-Isoleucine => L-Isoleucyl-tRNA(Ile). Reaction R03656: ATP + L-Isoleucine + tRNA(Ile) <=> AMP + Diphosphate + L-Isoleucyl-tRNA(Ile) [EC 6.1.1.5]. Catalysed by isoleucyl-tRNA synthetase (IARS, ileS, K01870). Genes: human IARS1, IARS2; budding yeast ILS1, ISM1; Arabidopsis AT4G10320, OVA2; E. coli ileS.
* L-Leucine => L-Leucyl-tRNA. Reaction R03657: ATP + L-Leucine + tRNA(Leu) <=> AMP + Diphosphate + L-Leucyl-tRNA [EC 6.1.1.4]. Catalysed by leucyl-tRNA synthetase (LARS, leuS, K01869). Genes: human LARS2, LARS1; budding yeast NAM2, CDC60; Arabidopsis AT1G09620, EMB2369; E. coli leuS.
* L-Lysine => L-Lysyl-tRNA. Reaction R03658: ATP + L-Lysine + tRNA(Lys) <=> AMP + Diphosphate + L-Lysyl-tRNA [EC 6.1.1.6]. Catalysed by lysyl-tRNA synthetase, class I (lysK, K04566); lysyl-tRNA synthetase, class II (KARS, lysS, K04567). Genes: human KARS1; budding yeast KRS1, MSK1; Arabidopsis ATKRS-1, OVA5; E. coli lysS, lysU.
* L-Methionine => L-Methionyl-tRNA. Reaction R03659: ATP + L-Methionine + tRNA(Met) <=> AMP + Diphosphate + L-Methionyl-tRNA [EC 6.1.1.10]. Catalysed by methionyl-tRNA synthetase (MARS, metG, K01874). Genes: human MARS1, MARS2; budding yeast MSM1, MES1; Arabidopsis OVA1, AT4G13780; E. coli metG.
* Reaction R03940: L-Methionyl-tRNA + 10-Formyltetrahydrofolate <=> Tetrahydrofolate + N-Formylmethionyl-tRNA [EC 2.1.2.9]. Catalysed by methionyl-tRNA formyltransferase (MTFMT, fmt, K00604). Genes: human MTFMT; budding yeast FMT1; Arabidopsis pde194; E. coli fmt.
* L-Phenylalanine => L-Phenylalanyl-tRNA(Phe). Reaction R03660: ATP + L-Phenylalanine + tRNA(Phe) <=> AMP + Diphosphate + L-Phenylalanyl-tRNA(Phe) [EC 6.1.1.20]. Catalysed by phenylalanyl-tRNA synthetase alpha chain (FARSA, pheS, K01889); phenylalanyl-tRNA synthetase beta chain (FARSB, pheT, K01890). Genes: human FARS2, FARSA, FARSB; budding yeast FRS2, MSF1, FRS1; Arabidopsis AT3G58140, AT4G39280, AT1G72550; E. coli pheS, pheT.
* L-Proline => L-Prolyl-tRNA(Pro). Reaction R03661: ATP + L-Proline + tRNA(Pro) <=> AMP + Diphosphate + L-Prolyl-tRNA(Pro) [EC 6.1.1.15]. Catalysed by prolyl-tRNA synthetase (PARS, proS, K01881); bifunctional glutamyl/prolyl-tRNA synthetase (EPRS, K14163). Genes: human PARS2, EPRS1; budding yeast AIM10, YHR020W; Arabidopsis AT3G62120, AT5G10880, OVA6; E. coli proS.
* L-Serine => L-Seryl-tRNA(Ser). Reaction R03662: ATP + L-Serine + tRNA(Ser) <=> AMP + Diphosphate + L-Seryl-tRNA(Ser) [EC 6.1.1.11]. Catalysed by seryl-tRNA synthetase (SARS, serS, K01875). Genes: human SARS2, SARS1; budding yeast SES1, DIA4; Arabidopsis SRS, AT5G27470; E. coli serS.
* L-Threonine => L-Threonyl-tRNA(Thr). Reaction R03663: ATP + L-Threonine + tRNA(Thr) <=> AMP + Diphosphate + L-Threonyl-tRNA(Thr) [EC 6.1.1.3]. Catalysed by threonyl-tRNA synthetase (TARS, thrS, K01868). Genes: human TARS3, TARS1, TARS2; budding yeast THS1, MST1; Arabidopsis AT1G17960, AT1G18130, EMB2761, AT5G26830; E. coli thrS.
* L-Tryptophan => L-Tryptophanyl-tRNA(Trp). Reaction R03664: ATP + L-Tryptophan + tRNA(Trp) <=> AMP + Diphosphate + L-Tryptophanyl-tRNA(Trp) [EC 6.1.1.2]. Catalysed by tryptophanyl-tRNA synthetase (WARS, trpS, K01867). Genes: human WARS2, WARS1; budding yeast MSW1, WRS1; Arabidopsis OVA4, AT3G04600; E. coli trpS.
* L-Valine => L-Valyl-tRNA(Val). Reaction R03665: ATP + L-Valine + tRNA(Val) <=> AMP + Diphosphate + L-Valyl-tRNA(Val) [EC 6.1.1.9]. Catalysed by valyl-tRNA synthetase (VARS, valS, K01873). Genes: human VARS2, VARS1; budding yeast VAS1; Arabidopsis TWN2, AT1G27160, EMB2247; E. coli valS.
* L-Aspartate => L-Aspartyl-tRNA(Asp). Reaction R05577: tRNA(Asp) + L-Aspartate + ATP <=> L-Aspartyl-tRNA(Asp) + Diphosphate + AMP [EC 6.1.1.12, 6.1.1.23]. Catalysed by aspartyl-tRNA synthetase (DARS2, aspS, K01876); nondiscriminating aspartyl-tRNA synthetase (aspC, aspS, K09759); aspartyl-tRNA synthetase (DARS1, K22503); ergosteryl-3beta-O-L-aspartate synthase (ERDS, K24278). Genes: human DARS1, DARS2; budding yeast MSD1, DPS1; Arabidopsis AT4G33760, AT4G26870, AT4G31180; E. coli aspS.
* L-Glutamate => L-Glutamyl-tRNA(Glu). Reaction R05578: tRNA(Glu) + L-Glutamate + ATP <=> L-Glutamyl-tRNA(Glu) + Diphosphate + AMP [EC 6.1.1.17, 6.1.1.24]. Catalysed by glutamyl-tRNA synthetase (EARS, gltX, K01885); nondiscriminating glutamyl-tRNA synthetase (gltX, K09698); bifunctional glutamyl/prolyl-tRNA synthetase (EPRS, K14163). Genes: human EARS2, EPRS1; budding yeast GUS1, MSE1; Arabidopsis AT5G26710, ERS; E. coli gltX.
* L-Serine => L-Seryl-tRNA(Sec). Reaction R08218: ATP + L-Serine + tRNA(Sec) <=> AMP + Diphosphate + L-Seryl-tRNA(Sec) [EC 6.1.1.11]. Catalysed by seryl-tRNA synthetase (SARS, serS, K01875). Genes: human SARS2, SARS1; budding yeast SES1, DIA4; Arabidopsis SRS, AT5G27470; E. coli serS.
* L-Seryl-tRNA(Sec) => L-Selenocysteinyl-tRNA(Sec). Reaction R08219: L-Seryl-tRNA(Sec) + Selenophosphoric acid <=> L-Selenocysteinyl-tRNA(Sec) + Orthophosphate [EC 2.9.1.1]. Catalysed by L-seryl-tRNA(Ser) seleniumtransferase (selA, K01042). Genes: E. coli selA.
* L-Seryl-tRNA(Sec) => O-Phosphoseryl-tRNA(Sec). Reaction R08223: L-Seryl-tRNA(Sec) + ATP <=> O-Phosphoseryl-tRNA(Sec) + ADP [EC 2.7.1.164]. Catalysed by O-phosphoseryl-tRNA(Sec) kinase (PSTK, K10837). Genes: human PSTK.
* O-Phosphoseryl-tRNA(Sec) => L-Selenocysteinyl-tRNA(Sec). Reaction R08224: O-Phosphoseryl-tRNA(Sec) + Selenophosphoric acid + H2O <=> L-Selenocysteinyl-tRNA(Sec) + 2 Orthophosphate [EC 2.9.1.2]. Catalysed by O-phospho-L-seryl-tRNASec:L-selenocysteinyl-tRNA synthase (SEPSECS, K03341). Genes: human SEPSECS.
* O-Phospho-L-serine => O-Phosphoseryl-tRNA(Cys). Reaction R08576: O-Phospho-L-serine + tRNA(Cys) + ATP <=> O-Phosphoseryl-tRNA(Cys) + Diphosphate + AMP [EC 6.1.1.27]. Catalysed by O-phosphoseryl-tRNA synthetase (sepRS, K07587).
* O-Phosphoseryl-tRNA(Cys) => L-Cysteinyl-tRNA(Cys). Reaction R08577: O-Phosphoseryl-tRNA(Cys) + Hydrogen sulfide <=> L-Cysteinyl-tRNA(Cys) + Orthophosphate [EC 2.5.1.73]. Catalysed by Sep-tRNA:Cys-tRNA synthetase (sepcysS, K06868).
* L-Pyrrolysine => L-Pyrrolysyl-tRNA(Pyl). Reaction R08578: ATP + L-Pyrrolysine + tRNA(Pyl) <=> AMP + Diphosphate + L-Pyrrolysyl-tRNA(Pyl) [EC 6.1.1.26]. Catalysed by pyrrolysyl-tRNA synthetase (pylS, K11627).

[Other orthologs on the map]
* tRNA Ala (tRNA-Ala, K14218): human TRA-AGC11-1, TRA-AGC8-1, TRA-CGC3-1, TRA-CGC4-1, TRA-AGC6-1, TRA-AGC4-1, TRA-AGC5-1, TRA-AGC13-2, TRA-TGC5-1, TRA-TGC6-1, TRA-AGC7-1, TRA-AGC2-1, TRA-AGC12-3, TRA-TGC2-1, TRA-AGC15-1, TRA-AGC10-1, TRA-TGC1-1, TRA-AGC9-1, TRV-AAC6-1, TRA-TGC3-2, TRA-TGC3-1, TRA-AGC2-2, TRA-AGC3-1, TRA-CGC1-1, TRA-TGC4-1, TRA-AGC1-1, TRA-AGC14-1, TRA-AGC12-1, TRA-CGC5-1, TRA-AGC8-2, TRA-CGC2-1, TRA-AGC14-2, TRA-AGC24-1, TRNAA-AGC, MT-TA, TRA-TGC7-1; budding yeast TGA1, YNCD0004W, YNCE0016C, YNCF0011C, YNCG0034W, YNCG0036W, YNCH0006C, YNCJ0005C, YNCK0008W, YNCK0019W, YNCL0004C, YNCL0035C, YNCM0018C, YNCM0035C, YNCO0029C, YNCP0022W, tA(UGC)Q; E. coli alaV, alaX, alaW, alaU, alaT
* tRNA Arg (tRNA-Arg, K14219): human TRR-TCT5-1, TRR-TCG5-1, TRR-CCT1-1, TRR-CCG1-2, TRR-ACG2-3, TRR-ACG2-1, TRR-TCT3-1, TRR-TCT3-2, TRR-TCT1-1, TRR-TCT4-1, TRR-ACG2-2, TRR-CCT3-1, TRR-CCG1-3, TRR-CCT2-1, TRR-ACG1-3, TRR-TCG1-1, TRR-CCG1-1, TRR-TCG3-1, TRR-ACG1-1, TRR-CCT4-1, TRR-TCG2-1, TRR-ACG2-4, MT-TR, TRR-TCT2-1, TRR-ACG1-2, TRR-TCG4-1, TRR-CCG2-1; budding yeast YNCB0015W, YNCD0011W, YNCD0013C, YNCE0010W, YNCE0028C, YNCG0017W, YNCG0032W, YNCG0038C, YNCJ0008W, YNCJ0011W, YNCJ0014C, HSX1, YNCK0006C, YNCK0017W, YNCL0007W, TRR4, YNCM0004C, YNCM0033C, YNCO0012C, tR(ACG)Q2, tR(UCU)Q1; E. coli argU, argW, argQ, argZ, argY, argV, argX
* tRNA Asn (tRNA-Asn, K14220): human TRN-GTT2-1, TRN-GTT2-4, TRN-GTT8-1, TRN-GTT2-3, TRN-GTT1-1, TRN-GTT2-8, TRN-GTT2-5, TRN-GTT9-2, TRN-GTT2-6, TRN-GTT3-1, TRN-GTT2-2, TRN-GTT27-1, TRN-GTT9-1, TRN-GTT25-1, TRN-GTT10-1, TRN-GTT24-1, TRN-GTT5-1, TRN-GTT7-1, TRN-GTT26-1, TRNAN-GUU, MT-TN, TRN-GTT2-7, TRN-GTT4-1, TRN-GTT6-1; budding yeast YNCC0005W, YNCF0004C, YNCG0031W, YNCK0003W, YNCL0050C, YNCN0003W, YNCN0017W, YNCO0005W, YNCO0018W, YNCP0019W, tN(GUU)Q; E. coli asnT, asnW, asnU, asnV
* tRNA Asp (tRNA-Asp, K14221): human TRD-GTC2-5, TRD-GTC2-4, TRD-GTC2-6, TRD-GTC3-1, TRD-GTC1-1, TRD-GTC2-2, TRD-GTC2-8, TRD-GTC2-3, TRD-GTC2-7, TRD-GTC2-9, TRD-GTC2-10, TRD-GTC2-11, TRD-GTC2-1, MT-TD; budding yeast YNCB0016W, YNCD0012W, YNCG0021W, YNCG0023C, YNCI0008C, YNCI0010C, YNCJ0006W, YNCJ0012W, YNCJ0013C, YNCJ0026W, YNCK0018C, YNCL0008W, YNCL0040W, YNCM0024W, YNCN0008C, YNCO0019W, tD(GUC)Q; E. coli aspU, aspV, aspT
* tRNA Cys (tRNA-Cys, K14222): human TRC-GCA11-1, TRC-GCA22-1, TRC-GCA18-1, TRC-GCA2-2, TRC-GCA12-1, TRC-GCA4-1, TRC-GCA3-1, TRC-GCA2-3, TRC-GCA1-1, TRC-GCA16-1, TRC-GCA5-1, TRC-GCA19-1, TRC-GCA6-1, TRC-GCA23-1, TRC-GCA2-1, TRC-GCA9-1, TRC-GCA15-1, TRC-GCA17-1, TRC-GCA10-1, TRC-GCA20-1, TRC-GCA13-1, TRC-GCA8-1, TRC-GCA21-1, TRC-GCA9-3, TRC-GCA9-4, TRC-GCA9-2, TRC-GCA2-4, TRS-AGA5-1, TRC-GCA14-1, TRC-GCA7-1, MT-TC; budding yeast YNCB0017C, YNCG0030C, YNCP0007C, YNCP0018C, tC(GCA)Q; E. coli cysT
* tRNA Gln (tRNA-Gln, K14223): human TRQ-CTG7-1, TRQ-CTG4-1, TRQ-TTG3-3, TRQ-CTG1-3, TRQ-TTG2-1, TRQ-CTG3-2, TRQ-TTG3-2, TRQ-CTG1-2, TRQ-CTG6-1, TRQ-CTG4-2, TRQ-CTG2-1, TRQ-CTG1-1, TRQ-CTG1-4, TRQ-TTG3-1, TRQ-CTG5-1, TRQ-TTG4-1, TRQ-CTG3-1, MT-TQ, TRQ-CTG1-5, TRQ-TTG1-1; budding yeast YNCB0013W, YNCC0010C, YNCD0009W, YNCD0014C, YNCD0016C, YNCE0008C, YNCE0014W, YNCH0005W, YNCL0009C, CDC65, tQ(UUG)Q; E. coli glnX, glnV, glnW, glnU
* tRNA Glu (tRNA-Glu, K14224): human TRE-CTC1-5, TRE-CTC1-6, TRE-TTC2-1, TRE-TTC2-2, TRE-CTC1-2, TRE-CTC1-4, TRE-CTC1-7, TRE-TTC1-2, TRE-CTC1-1, TRE-CTC1-3, TRE-TTC4-2, TRE-CTC2-1, TRE-TTC1-1, TRE-TTC4-1, TRNAE-UUC, MT-TE, TRE-TTC3-1; budding yeast YNCB0018W, YNCC0001C, YNCD0021C, YNCE0012W, YNCE0018W, YNCE0027C, SOE1, YNCG0016C, YNCG0022W, YNCI0004W, YNCI0011W, YNCJ0002C, YNCK0005C, YNCL0044W, YNCM0010W, YNCP0004C, tE(UUC)Q; E. coli gltW, gltU, gltT, gltV
* tRNA Gly (tRNA-Gly, K14225): human TRG-GCC2-4, TRG-TCC4-1, TRG-TCC2-6, TRG-TCC2-5, TRG-CCC5-1, TRG-TCC2-1, TRG-TCC2-3, TRV-CAC8-1, TRG-GCC1-4, TRG-GCC2-5, TRG-TCC2-4, TRG-TCC3-1, TRG-GCC2-2, TRG-GCC1-3, TRG-CCC2-1, TRG-GCC1-2, TRG-TCC2-2, TRG-GCC4-1, TRG-CCC3-1, TRG-GCC1-5, TRG-CCC1-2, TRG-GCC2-3, TRG-GCC1-1, TRG-GCC2-1, TRNAV-CAC, TRG-CCC6-1, TRG-CCC4-1, TRNAG-CCC, MT-TG, TRG-CCC2-2, TRG-CCC1-1, TRG-GCC2-6, TRG-TCC1-1, TRG-GCC3-1; budding yeast YNCB0005C, SUF16, YNCD0001W, YNCD0020W, SUF3, YNCE0004C, SUF20, YNCF0008C, SUF4, YNCG0039W, YNCG0043C, YNCJ0017C, SUF23, YNCM0007C, SUF6, SUF1, YNCO0004C, SUF17, SUF5, YNCP0009W, YNCP0023W, tG(UCC)Q; E. coli glyW, glyU, glyT, glyV, glyX, glyY
* tRNA His (tRNA-His, K14226): human TRH-GTG1-6, TRH-GTG1-7, TRH-GTG1-5, TRH-GTG1-8, TRH-GTG1-1, TRH-GTG1-9, TRH-GTG1-4, TRH-GTG1-3, TRH-GTG1-2, MT-TH; budding yeast YNCE0013W, YNCE0021C, YNCG0003C, YNCG0011W, YNCH0001W, YNCK0012C, YNCM0020W, tH(GUG)Q; E. coli hisR
* tRNA Ile (tRNA-Ile, K14227): human TRI-TAT2-2, TRI-GAT1-2, TRI-AAT2-1, TRI-AAT8-1, TRI-TAT2-3, TRI-GAT1-1, TRI-AAT5-1, TRI-AAT3-1, TRI-AAT1-1, TRI-TAT2-1, TRI-AAT5-4, TRI-AAT5-3, TRI-TAT1-1, TRI-AAT5-2, TRI-TAT3-1, TRI-AAT6-1, TRI-AAT5-5, TRI-AAT4-1, TRI-AAT7-1, TRI-GAT1-3, TRNAI-AAU, TRI-AAT7-2, MT-TI, TRI-AAT9-1; budding yeast YNCB0004W, YNCD0015C, YNCD0017W, YNCE0025C, YNCE0029C, YNCG0033W, YNCI0003C, YNCI0005W, YNCL0033C, YNCL0038W, YNCL0051C, YNCN0012C, YNCN0015W, YNCP0020W, YNCP0024C, tI(GAU)Q; E. coli ileV, ileU, ileT
* tRNA Leu (tRNA-Leu, K14228): human TRL-CAA6-1, TRL-AAG1-3, TRL-CAG1-2, TRL-CAG1-6, TRL-TAG3-1, TRL-CAA3-1, TRL-TAA4-1, TRL-CAG2-2, TRL-AAG4-1, TRL-CAG2-1, TRL-CAG1-5, TRL-TAG2-1, TRL-TAA2-1, TRL-AAG3-1, TRL-CAA4-1, TRL-AAG2-2, TRL-CAA1-2, TRL-TAA3-1, TRL-AAG1-2, TRL-CAG1-7, TRL-AAG2-4, TRL-CAA2-1, TRL-TAA1-1, TRL-CAG1-3, TRL-AAG2-1, TRL-AAG1-1, TRL-CAG1-4, TRL-CAG1-1, TRL-CAA1-1, MT-TL1, MT-TL2, TRL-AAG2-3, TRL-TAG1-1; budding yeast SUP56, YNCB0001W, YNCB0012W, SUP53, YNCD0008W, YNCD0031C, YNCG0008W, SUP54, YNCG0028W, YNCG0040C, SUP51, YNCJ0029W, YNCK0004W, YNCK0016W, YNCL0032C, YNCL0034W, YNCL0037W, YNCL0049C, YNCM0027W, YNCN0007W, YNCN0020C, tL(UAA)Q; E. coli leuW, leuZ, leuU, leuT, leuX, leuV, leuP, leuQ
* tRNA Lys (tRNA-Lys, K14229): human TRK-TTT3-4, TRK-CTT6-1, TRK-CTT1-2, TRK-TTT4-1, TRK-CTT4-1, TRK-TTT8-1, TRK-CTT1-1, TRK-CTT2-4, TRK-CTT3-1, TRK-TTT3-1, TRK-TTT1-1, TRK-CTT9-1, TRK-TTT6-1, TRK-CTT2-1, TRK-CTT5-1, TRK-TTT3-3, TRK-TTT5-1, TRK-CTT8-1, TRK-CTT2-5, TRK-TTT2-1, TRK-TTT7-1, TRK-TTT9-1, TRK-CTT2-2, TRK-TTT3-2, TRK-CTT7-1, MT-TK, TRK-TTT3-5, TRK-CTT2-3; budding yeast YNCC0009C, YNCD0003W, YNCD0026W, YNCD0029C, YNCE0009C, YNCE0022C, YNCF0014C, YNCG0004W, YNCG0005W, YNCG0007C, YNCG0029C, YNCG0041W, YNCI0007C, YNCJ0018W, YNCK0007W, YNCK0021W, YNCL0047W, YNCM0025C, YNCO0016W, YNCP0010W, YNCP0017C, tK(UUU)Q; E. coli lysT, lysW, lysY, lysZ, lysQ, lysV
* tRNA Met (tRNA-Met, K14230): human TRX-CAT1-1, TRX-CAT1-4, TRM-CAT7-1, TRX-CAT1-3, TRM-CAT3-2, TRM-CAT2-1, TRM-CAT1-1, TRM-CAT3-1, TRM-CAT6-1, TRX-CAT1-8, TRX-CAT1-6, TRM-CAT5-1, TRX-CAT1-7, TRX-CAT1-5, TRM-CAT4-2, TRM-CAT4-1, TRM-CAT5-2, TRM-CAT4-3, MT-TM, TRX-CAT1-2; budding yeast YNCC0008W, EMT1, IMT4, EMT5, EMT3, IMT3, EMT4, IMT1, EMT2, IMT2, tM(CAU)Q1, tM(CAU)Q2; E. coli metU, metT, ileY, metZ, metW, metV, ileX, metY
* tRNA Phe (tRNA-Phe, K14231): human TRF-GAA2-1, TRF-GAA1-4, TRF-GAA1-1, TRF-GAA5-1, TRF-GAA3-1, TRF-GAA1-5, TRF-GAA1-2, TRF-GAA6-1, TRF-GAA4-1, TRF-GAA1-6, TRF-GAA1-3, MT-TF; budding yeast YNCB0002W, YNCD0023C, YNCF0005C, YNCG0020C, YNCH0009C, YNCH0010C, YNCM0019W, YNCN0006W, YNCP0008C, YNCP0011C, tF(GAA)Q; E. coli pheV, pheU
* tRNA Pro (tRNA-Pro, K14232): human TRP-AGG2-1, TRP-AGG1-1, TRP-AGG2-4, TRP-TGG3-2, TRP-CGG1-3, TRP-AGG2-7, TRP-CGG2-1, TRP-CGG1-1, TRP-CGG1-2, TRP-AGG2-2, TRP-TGG2-1, TRP-AGG2-3, TRP-TGG3-5, TRP-TGG1-1, TRP-AGG2-8, TRP-TGG3-3, TRP-TGG3-4, MT-TP, TRP-AGG2-5, TRP-AGG2-6, TRP-TGG3-1; budding yeast TRN1, SUF2, SUF9, SUF8, YNCL0001W, SUF7, YNCN0009W, YNCN0011W, SUF10, YNCO0011W, SUF11, YNCO0031W, tP(UGG)Q; E. coli proL, proK, proM
* tRNA Ser (tRNA-Ser, K14233): human TRS-CGA1-1, TRS-CGA2-1, TRS-AGA4-1, TRS-AGA2-2, TRS-CGA4-1, TRS-GCT1-1, TRS-GCT5-1, TRS-AGA2-6, TRS-CGA3-1, TRS-GCT6-1, TRS-GCT4-1, TRS-GCT4-2, TRS-AGA2-4, TRS-AGA2-5, TRS-TGA1-1, TRS-GCT3-1, TRS-GCT4-3, TRS-AGA1-1, TRS-AGA2-1, TRS-TGA3-1, TRS-AGA2-3, TRS-TGA4-1, MT-TS1, MT-TS2, TRS-AGA3-1, TRS-TGA2-1; budding yeast YNCA0006C, YNCB0006W, SUP61, YNCD0006W, YNCD0019C, YNCD0024C, YNCD0028W, YNCE0005W, SUP19, YNCF0009C, YNCG0025C, YNCH0004C, SUP17, YNCJ0023C, YNCL0002C, YNCL0039W, YNCM0009C, YNCO0008W, SUP16, tS(GCU)Q1, tS(UGA)Q2; E. coli serW, serT, serX, serU, serV
* tRNA Thr (tRNA-Thr, K14234): human TRT-AGT1-3, TRT-CGT1-1, TRT-AGT6-1, TRT-AGT1-1, TRT-AGT1-2, TRT-TGT5-1, TRT-CGT5-1, TRT-AGT2-1, TRT-AGT2-2, TRT-TGT1-1, TRT-CGT3-1, TRT-AGT4-1, TRT-TGT2-1, TRT-TGT4-1, TRT-AGT3-1, TRT-AGT5-1, MT-TT, TRT-TGT6-1, TRT-TGT3-1; budding yeast YNCB0007W, YNCC0014W, YNCD0005C, YNCG0027W, YNCG0046W, YNCH0003C, YNCH0015W, YNCI0002W, YNCI0009W, YNCJ0001C, TRT2, YNCN0004W, YNCN0010C, YNCO0002W, YNCO0013C, YNCP0016W, tT(UGU)Q1; E. coli thrW, thrV, thrU, thrT
* tRNA Trp (tRNA-Trp, K14235): human TRW-CCA3-2, TRW-CCA3-3, TRW-CCA1-1, TRW-CCA4-1, TRW-CCA5-1, TRW-CCA2-1, TRW-CCA3-1, MT-TW; budding yeast YNCG0009C, YNCG0042C, YNCJ0019C, YNCK0010W, YNCM0022C, YNCP0001C; E. coli trpT
* tRNA Tyr (tRNA-Tyr, K14236): human TRY-GTA7-1, TRY-GTA5-4, TRY-GTA5-5, TRY-GTA2-1, TRY-GTA5-2, TRY-GTA3-1, TRY-GTA6-1, TRY-ATA1-1, TRY-GTA1-1, TRY-GTA8-1, TRY-GTA4-1, TRY-GTA5-3, TRY-GTA5-1, MT-TY; budding yeast SUP2, SUP11, SUP6, SUP7, SUP4, SUP5, SUP8, SUP3, tY(GUA)Q; E. coli tyrV, tyrT, tyrU
* tRNA Val (tRNA-Val, K14237): human TRV-CAC1-5, TRV-AAC1-2, TRV-AAC2-1, TRV-TAC1-1, TRV-AAC5-1, TRV-AAC4-1, TRV-TAC1-2, TRV-CAC1-6, TRV-CAC1-7, TRV-TAC2-1, TRV-AAC1-1, TRV-CAC4-1, TRV-TAC3-1, TRV-CAC2-1, TRV-CAC6-1, TRV-CAC1-1, TRV-TAC4-1, TRV-CAC3-1, TRV-CAC1-4, TRNAV-CAC, TRV-CAC5-1, MT-TV, TRV-AAC1-4, TRV-CAC1-2, TRV-AAC1-3, TRV-AAC1-5, TRV-AAC3-1, TRV-CAC1-3; budding yeast YNCB0011C, YNCD0007C, YNCD0022C, YNCE0023W, YNCE0026W, YNCG0002C, YNCG0018C, YNCG0037W, YNCH0002C, YNCH0016C, YNCJ0015W, YNCK0011C, YNCK0014W, YNCL0036C, YNCM0021C, YNCM0023C, YNCM0029C, YNCO0021C, tV(UAC)Q; E. coli valT, valZ, valV, valW, valU, valX, valY
* tRNA Sec (tRNA-Sec, K14238): human TRU-TCA1-1, TRU-TCA2-1; budding yeast tW(UCA)Q; E. coli selC
* tRNA Pyl (tRNA-Pyl, K14239)

[Diseases]
* Charcot-Marie-Tooth disease (H00264)
* Leukoencephalopathy with brain stem and spinal cord involvement and lactate elevation (H00871)
* Pontocerebellar hypoplasia (H00897)
* Myopathy with lactic acidosis and sideroblastic anaemia (H00898)
* MELAS Syndrome (H01347)
* Spastic ataxia (H01351)
* Myoclonic Epilepsy and Ragged-Red Fiber Disease (H01356)
* Infantile liver failure (H01367)
* Perrault syndrome (H02095)
* CAGSSS syndrome (H02232)
* Hypomyelination with brainstem and spinal cord involvement and leg spasticity (H02433)
* Growth retardation, impaired intellectual development, hypotonia, and hepatopathy (H02437)
* HUPRA syndrome (H02441)
* Rajab interstitial lung disease with brain calcification (H02466)

[Related pathways]
* Alanine, aspartate and glutamate metabolism (map00250)
* Glycine, serine and threonine metabolism (map00260)
* Cysteine and methionine metabolism (map00270)
* Valine, leucine and isoleucine biosynthesis (map00290)
* Lysine biosynthesis (map00300)
* Arginine and proline metabolism (map00330)
* Histidine metabolism (map00340)
* Tryptophan metabolism (map00380)
* Phenylalanine, tyrosine and tryptophan biosynthesis (map00400)

[References]
* Sheppard K et al. From one amino acid to another: tRNA-dependent amino acid biosynthesis. Nucleic Acids Res 36:1813-25 (2008) doi:10.1093/nar/gkn015
* Polycarpo C et al. An aminoacyl-tRNA synthetase that specifically activates pyrrolysine. Proc Natl Acad Sci U S A 101:12450-4 (2004) doi:10.1073/pnas.0405362101
* PubMed ids linked to this entry: 15314242, 18252769
